# TNFSF11
Organism: Homo sapiens
Protein name: Tumor necrosis factor ligand superfamily member 11

Receptors in cell-cell communication lists:
TNFRSF11A (Tumor necrosis factor receptor superfamily member 11A): listed by Baccin 2019 (via LIANA), CellCall (via LIANA), CellChatDB (via LIANA), CellChatDB v2, CellPhoneDB (via LIANA), CellPhoneDB v5, CellTalkDB, Cellinker (via LIANA), ConnectomeDB2025, EMBRACE (via LIANA), Guide to Pharmacology (via LIANA), HPMR (via LIANA), ICELLNET (via LIANA), ICELLNET v2, LIANA consensus, LRdb, NicheNet v1, NicheNet v2, OmniPath ligrecextra, Pavlicev 2017, Qiao 2014, Ramilowski 2015, connectomeDB2020, iTALK; RANKL signalling; secreted signaling; KEGG: hsa04060; Signaling by Tumor necrosis factor; ligand-receptor; Cytokine: TNF; plasma membrane; secreted ligand; literature supported; stimulation; PMID 11239407, 11581298, 9367155, 12897775, 15110169, 9520411, 23333834, 14741739, 20483727
TNFRSF11B (Tumor necrosis factor receptor superfamily member 11B): listed by Baccin 2019 (via LIANA), CellChatDB (via LIANA), CellChatDB v2, CellPhoneDB v5, CellTalkDB, Cellinker (via LIANA), EMBRACE (via LIANA), HPMR (via LIANA), ICELLNET (via LIANA), ICELLNET v2, LIANA consensus, LRdb, NicheNet v1, NicheNet v2, OmniPath ligrecextra, Pavlicev 2017, Qiao 2014, Ramilowski 2015, connectomeDB2020, iTALK; RANKL signalling; secreted signaling; KEGG: hsa04060; Signaling by Tumor necrosis factor; ligand-receptor; Cytokine: TNF; plasma membrane; secreted ligand; literature supported; stimulation; PMID 11239407, 11733492, 9568710, 12221720, 9520411, 22664871, 14741739
LGR4 (Leucine-rich repeat-containing G protein-coupled receptor 4): listed by CellTalkDB, ConnectomeDB2025, LIANA consensus; PMID 27064449
TRAF2 (TNF receptor-associated factor 2): listed by NicheNet v1; predicted